MNXR198506: uracil hydro-lyase (adding D-ribose 5-phosphate;pseudouridine-5'-phosphate-forming)

Reaction: alpha-D-ribofuranose 5-phosphate + Uracil = 2 H(+) + psi-UMP + H2O
Mass and charge balanced.
Compounds:
- alpha-D-ribofuranose 5-phosphate (MNXM1363910; chebi:18189), C5H11O8P, charge 0, SMILES O=P(O)(O)OC[C@H]1O[C@H](O)[C@H](O)[C@@H]1O
- Uracil (MNXM1368457; seedM:cpd00092), C4H4N2O2, charge 0, SMILES O=C1CC=NC(=O)N1
- H(+) (MNXM1; mnx:PROTON), H, charge 1, SMILES [H+]
- psi-UMP (MNXM2276; chebi:58380), C9H11N2O9P, charge -2, SMILES O=C1NC=C([C@@H]2O[C@H](COP(=O)([O-])[O-])[C@@H](O)[C@H]2O)C(=O)N1
- H2O (WATER; mnx:WATER), H2O, charge 0, SMILES [H]O[H]
EC numbers: 3.2.-.-; 4.2.1.70 (pseudouridylate synthase)

The same reaction in each source database:
- ModelSEED rxn00776 (uracil hydro-lyase (adding D-ribose 5-phosphate;pseudouridine-5'-phosphate-forming); 5-ribosyluracil 5-phosphate synthetase; Pseudouridine synthase; Pseudouridylate synthase; R01055; TRUB PSEUDOURIDINE (PSI) SYNTHASE HOMOLOG 1; Uracil hydro-lyase (adding D-ribose 5-phosphate); Uracil hydrolyase; pseudouridine monophosphate synthetase; pseudouridylate synthase; pseudouridylate synthetase; pseudouridylic acid synthetase; upsilonUMP synthetase; uracil hydro-lyase (adding D-ribose 5-phosphate); uracil hydro-lyase (adding D-ribose 5-phosphate, pseudouridine-5'-phosphate-forming)): Uracil + ribose-5-phosphate = H2O + Pseudouridine 5'-phosphate
- ModelSEED rxn15113 (uracil hydro-lyase (adding D-ribose 5-phosphate;pseudouridine-5'-phosphate-forming); R01055; yUMP synthetase): Uracil + alpha-D-Ribose 5-phosphate = H2O + Pseudouridine 5'-phosphate
- ModelSEED rxn28104 (TRUB PSEUDOURIDINE (PSI) SYNTHASE HOMOLOG 1; 5-ribosyluracil 5-phosphate synthetase; PSEUDOURIDYLATE-SYNTHASE-RXN.m; Pseudouridine synthase; Pseudouridylate synthase; Uracil hydro-lyase (adding D-ribose 5-phosphate); Uracil hydrolyase; pseudouridine monophosphate synthetase; pseudouridylate synthase; pseudouridylate synthetase; pseudouridylic acid synthetase; upsilonUMP synthetase; uracil hydro-lyase (adding D-ribose 5-phosphate); uracil hydro-lyase (adding D-ribose 5-phosphate, pseudouridine-5'-phosphate-forming); uracil hydro-lyase (adding D-ribose 5-phosphate;pseudouridine-5'-phosphate-forming)): Uracil + ribose-5-phosphate = H2O + Pseudouridine 5'-phosphate
- ModelSEED rxn28105 (TRUB PSEUDOURIDINE (PSI) SYNTHASE HOMOLOG 1; 5-ribosyluracil 5-phosphate synthetase; PSEUDOURIDYLATE-SYNTHASE-RXN.n; Pseudouridine synthase; Pseudouridylate synthase; Uracil hydro-lyase (adding D-ribose 5-phosphate); Uracil hydrolyase; pseudouridine monophosphate synthetase; pseudouridylate synthase; pseudouridylate synthetase; pseudouridylic acid synthetase; upsilonUMP synthetase; uracil hydro-lyase (adding D-ribose 5-phosphate); uracil hydro-lyase (adding D-ribose 5-phosphate, pseudouridine-5'-phosphate-forming); uracil hydro-lyase (adding D-ribose 5-phosphate;pseudouridine-5'-phosphate-forming)): Uracil + ribose-5-phosphate = H2O + Pseudouridine 5'-phosphate
- ModelSEED rxn30752 (PSEUDOURIDYLATE-SYNTHASE-RXN; 5-ribosyluracil 5-phosphate synthetase; Pseudouridine synthase; Pseudouridylate synthase; TRUB PSEUDOURIDINE (PSI) SYNTHASE HOMOLOG 1; Uracil hydro-lyase (adding D-ribose 5-phosphate); Uracil hydrolyase; pseudouridine monophosphate synthetase; pseudouridylate synthase; pseudouridylate synthetase; pseudouridylic acid synthetase; reac_586; upsilonUMP synthetase; uracil hydro-lyase (adding D-ribose 5-phosphate); uracil hydro-lyase (adding D-ribose 5-phosphate, pseudouridine-5'-phosphate-forming); uracil hydro-lyase (adding D-ribose 5-phosphate;pseudouridine-5'-phosphate-forming)): Uracil + ribose-5-phosphate = H2O + Pseudouridine 5'-phosphate
